Relations of Homo sapiens RPL23AP82 in Comparative Toxicogenomics Database, through Pathway Commons

RPL23AP82 is affected by Arsenic [PMID 25304211]; N,N-diethyl-m-toluamide [PMID 28991164]; acrylamide [PMID 32763439]; aflatoxin B1 [PMID 27153756]; aristolochic acid A [PMID 33212167]; benzo[a]pyrene [PMID 21871943, 26238291, 32234424]; cadmium atom [PMID 24376830]; fipronil [PMID 28991164].